ykkC-yxkD regulon
Clostridium kluyveri DSM 555, RegPrecise 3

Biological process: Multidrug resistance
Regulator family: RF00442
Regulog: ykkC-yxkD - Clostridiaceae
Regulator type: RNA regulatory element
Size: 1 genes in 1 operons
Method: comparative genomics reconstruction; positions are relative to the first gene's start codon

Regulated operons:
- ykkD. Element: ATTTAAAGTTTTATA... at -161 (score 79.4). Genes: ykkD (CKL_2463): Quaternary ammonium compound-resistance protein sugE.
